# Fur regulon

Organism: Ralstonia eutropha JMP134
Source: RegPrecise 3
Regulator type: Transcription factor
Regulation mode: repressor (activator)
Size: 17 genes in 11 operons
Method: comparative genomics reconstruction; positions are relative to the first gene's start codon

Regulated operons:
Operon Reut_B4660
  Site: ACTGATAATGATTCCTGTT at -81 (score 4.3)
  Reut_B4660: 2OG-Fe(II) oxygenase
Operon Reut_B4659
  Site: ATTACGAATGATTCGTATT at -180 (score 4.7)
  Reut_B4659: TonB-dependent siderophore transporter
Operon Reut_A2876-Reut_A2877
  Site: AACGCAAATCATTCGCATT at -136 (score 4.4)
  Reut_A2876: putative TonB-dependent siderophore transporter
  Reut_A2877: 2OG-Fe(II) oxygenase
Operon Reut_B4646
  Site: AACAATAACCGTTATCATT at -72 (score 4.8)
  Reut_B4646: TonB-dependent siderophore transporter
Operon Reut_A0298-Reut_A0299
  Site: AAtGggAATTgTTATCaTT at -1 (score 5.2)
  Reut_A0298: Bacterioferritin-associated ferredoxin
  Reut_A0299: Bacterioferritin
Operon Reut_B3686
  Site: CTTGATAATGATTCGCATT at -108 (score 4.6)
  Reut_B3686: putative iron-regulated TonB-dependent siderophore transporter
Operon Reut_A2878
  Site: AATGATAATGCTTCGCATT at -51 (score 5)
  Reut_A2878: putative iron-regulated TonB-dependent transporter
Operon Reut_A2571
  Site: ATTGCGAATCATTATCATT at -90 (score 5.2)
  Reut_A2571: putative exported protein
Operon Reut_A2238
  Site: AATGGTAATGGTTCTCATT at -107 (score 5.1)
  Reut_A2238: hemin uptake protein
Operon Reut_A2235-Reut_A2236-Reut_A2237
  Site: AATAAGAATCATTATCGTT at -187 (score 5.3)
  Reut_A2235: Component of outer membrane metal uptake system, TonB family
  Reut_A2236: Component of outer membrane metal uptake system, ExbB family
  Reut_A2237: Component of outer membrane metal uptake system, ExbD family
Operon Reut_B5430-Reut_B5429-Reut_B5428
  Site: AATGAAAACGATTTTCATT at -80 (score 5.2)
  Reut_B5430: Ferrous iron transport protein A
  Reut_B5429: Ferrous iron transport protein B
  Reut_B5428: putative transmembrane protein involved in ferrous iron transport

Biological process: Iron homeostasis
Effector: Iron ion, (Fe2+)
Regulator family: FUR
Regulator locus tag: Reut_B5530, Reut_A2837
Regulog: Fur - Ralstonia
